SCF-Ydr131c ubiquitin ligase complex
Organism: Saccharomyces cerevisiae S288C
Complex Portal accession: CPX-3681
Assembly: Heteropentamer

SCF-Ydr131c is a member of the SCF (Skp1-Cullin-F-box) E3 ubiquitin ligase family, in which the F-box protein, YDR131C (Q03899), forms the substrate recognition subunit. The complex may form a homodimer.

Gene Ontology: SCF ubiquitin ligase complex (GO:0019005); ubiquitin-dependent protein catabolic process (GO:0006511); ubiquitin protein ligase activity (GO:0061630)

Components:
- CDC34 (Ubiquitin-conjugating enzyme E2-34 kDa, UniProt P14682), 1 copy
- SKP1 (Suppressor of kinetochore protein 1, UniProt P52286), 1 copy
- YDR131C (F-box protein YDR131C, UniProt Q03899), 1 copy
- HRT1 (RING-box protein HRT1, UniProt Q08273), 1 copy
- CDC53 (Cell division control protein 53, UniProt Q12018), 1 copy

Evidence: biological system reconstruction evidence based on inference from background scientific knowledge used in manual assertion (ECO:0005547)
References: PMID 15571813, PMID 15688063, PMID 14747994, PMID 17141224